Kinetic measurements of one enzymatic reaction
Aspergillus nidulans: alpha-glucosidase (EC 3.2.1.20).
  - forward direction; rate law Michaelis-Menten; recombinant; pH 5.5, 45 °C; Km(alpha,alpha-Trehalose) 0.00089 M, kcat/Km(alpha,alpha-Trehalose) 2700 M^-1 s^-1, kcat 2.4 s^-1
Erwinia rhapontici: alpha-glucosidase (EC 3.2.1.20).
  - forward direction; rate law Michaelis-Menten; recombinant; pH 7.5, 25 °C; Vmax 8.5e-06 ± 1.667e-07 mol s^-1 g^-1, concentration(unknown compound) 0.046 mg/ml, concentration(NAD+) 0.001 M, concentration(alpha,alpha-Trehalose) 0 to 0.02 M, kcat 0.4333 s^-1, concentration(1,4-Dithiothreitol) 0.005 M, Km(alpha,alpha-Trehalose) 0.00659 ± 0.00037 M, concentration(Mn2+) 0.001 M

Reaction: H2O + alpha,alpha-Trehalose <-> 2 alpha-D-Glucose (SABIO-RK)